Cysteine desulfurase (iscS, b2530, UniProt P0A6B7); also called NifS protein homolog, ThiI transpersulfidase

Organism: Escherichia coli K-12 MG1655
EC: 2.8.1.7
Location: Cytoplasm (Probable)
General function: Involved in metabolic process
Specific function: Catalyzes the removal of elemental sulfur and selenium atoms from cysteine and selenocysteine to produce alanine. Functions as a sulfur delivery protein for NAD, biotin and Fe-S cluster synthesis. Transfers sulfur on 'Cys-456' of thiI in a transpersulfidation reaction. Transfers sulfur on 'Cys-19' of tusA in a transpersulfidation reaction. Functions also as a selenium delivery protein in the pathway for the biosynthesis of selenophosphate

Reactions
[Enzyme]-cysteine + L-Cysteine <=> [Enzyme]-S-sulfanylcysteine + L-Alanine
L-Cysteine + an [L-cysteine desulfurase] L-cysteine persulfide => an [L-cysteine desulfurase] L-cysteine persulfide + L-Alanine
IscS with bound sulfur + MoaD Protein with bound AMP + NADH => Adenosine monophosphate + IscS sulfur acceptor protein + MoaD Protein with thiocarboxylate + NAD
[2Fe-1S] desulfurated iron-sulfur cluster + IscS with bound sulfur + IscU scaffold protein => 4 Hydrogen ion + IscS sulfur acceptor protein + IscU with bound [2Fe-2S] cluster
Adenosine triphosphate + Dehydroglycine + 1-Deoxy-D-xylulose 5-phosphate + Hydrogen ion + IscS with bound sulfur + NADPH => 4-Methyl-5-(2-phosphoethyl)-thiazole + Adenosine monophosphate + Carbon dioxide + 2 Water + IscS sulfur acceptor protein + NADP + Pyrophosphate
FADH2 + 2 Iron + 2 IscS with bound sulfur + IscU scaffold protein => FAD + 6 Hydrogen ion + 2 IscS sulfur acceptor protein + IscU with bound [2Fe-2S] cluster
FADH2 + 2 Iron + 2 IscS with bound sulfur + IscU with bound [2Fe-2S] cluster => FAD + 6 Hydrogen ion + 2 IscS sulfur acceptor protein + IscU with two bound [2Fe-2S] clusters
L-Cysteine + IscS sulfur acceptor protein => L-Alanine + IscS with bound sulfur
L-Cysteine + acceptor => L-Alanine + S-sulfanyl-acceptor

Metabolites
1-Deoxy-D-xylulose 5-phosphate; 4-Methyl-5-(2-phosphoethyl)-thiazole; Adenosine monophosphate; Adenosine triphosphate; Carbon dioxide; Dehydroglycine; FAD; FADH2; Hydrogen ion; Iron; L-Alanine; L-Cysteine; NAD; NADH; NADP; NADPH; Pyrophosphate; Water

Gene Ontology
Function: binding; catalytic activity; cofactor binding; cysteine desulfurase activity; pyridoxal phosphate binding; sulfurtransferase activity; transferase activity; transferase activity, transferring sulfur-containing groups
Process: cellular amino acid and derivative metabolic process; cellular amino acid metabolic process; cellular metabolic process; cysteine metabolic process; metabolic process; sulfur amino acid metabolic process

References
PMID 9278503, PMID 12860127, PMID 8663056, PMID 16738553, PMID 16387657, PMID 10600118, PMID 10781558, PMID 10829016, PMID 10781607, PMID 9298646, PMID 10739946, PMID 10908675, PMID 10544286, PMID 9205837